L-valine biosynthesis in Archaeoglobus fulgidus (strain ATCC 49558 / DSM 4304 / JCM 9628 / NBRC 100126 / VC-16)

Class: Amino-acid biosynthesis

Sub-pathway: L-valine from pyruvate
Step 1 of 4: Probable acetolactate synthase small subunit, gene ilvH (AF_1719), UniProt O28555, EC 2.2.1.6
  2 pyruvate + H(+) = (2S)-2-acetolactate + CO2 [RHEA:25249]
Step 2 of 4: Ketol-acid reductoisomerase (NAD(P)(+)), gene ilvC (AF_1985), UniProt O28294, EC 1.1.1.383
  (2R)-2,3-dihydroxy-3-methylbutanoate + NAD(+) = (2S)-2-acetolactate + NADH + H(+) [RHEA:30627] PMID:25172159
  (2R)-2,3-dihydroxy-3-methylbutanoate + NADP(+) = (2S)-2-acetolactate + NADPH + H(+) [RHEA:22068] PMID:25172159
  Cofactors: Mg(2+)
  Function: Involved in the biosynthesis of branched-chain amino acids (BCAA). Catalyzes an alkyl-migration followed by a ketol-acid reduction of (S)-2-acetolactate (S2AL) to yield (R)-2,3-dihydroxy-isovalerate. In the isomerase reaction, S2AL is rearranged via a Mg-dependent methyl migration to produce 3-hydroxy-3-methyl-2-ketobutyrate (HMKB). In the reductase reaction, this 2-ketoacid undergoes a metal-dependent reduction by NADPH or NADH to yield (R)-2,3-dihydroxy-isovalerate. It is able to use both NADPH and NADH, but has a preference for NADH.
  Evidence for the pathway: by sequence model
Step 3 of 4: Dihydroxy-acid dehydratase, gene ilvD (AF_1014), UniProt O29248, EC 4.2.1.9
  (2R)-2,3-dihydroxy-3-methylbutanoate => 3-methyl-2-oxobutanoate + H2O [RHEA:24809]
  (2R,3R)-2,3-dihydroxy-3-methylpentanoate => (S)-3-methyl-2-oxopentanoate + H2O [RHEA:27694]
  Cofactors: [2Fe-2S] cluster, Mg(2+)
  Evidence for the pathway: by sequence model
Step 4 of 4: Putative branched-chain-amino-acid aminotransferase, gene ilvE (AF_0933), UniProt O29329, EC 2.6.1.42
  L-leucine + 2-oxoglutarate = 4-methyl-2-oxopentanoate + L-glutamate [RHEA:18321]
  L-isoleucine + 2-oxoglutarate = (S)-3-methyl-2-oxopentanoate + L-glutamate [RHEA:24801]
  L-valine + 2-oxoglutarate = 3-methyl-2-oxobutanoate + L-glutamate [RHEA:24813]
  Cofactors: pyridoxal 5'-phosphate
